S-(1-hydroxy-3-methylhexan-3-yl)-L-cysteine = 3-methyl-3-sulfanylhexan-1-ol + 2-aminoprop-2-enoate
Rhea reaction RHEA:64764

Participants:
- S-(1-hydroxy-3-methylhexan-3-yl)-L-cysteine [S-(1-hydroxy-3-methylhexan-3-yl)-L-cysteine zwitterion]: CHEBI:145805; formula C10H21NO3S, charge 0; SMILES CCCC(C)(CCO)SC[C@H]([NH3+])C(=O)[O-]
- 3-methyl-3-sulfanylhexan-1-ol: CHEBI:146780; formula C7H16OS, charge 0; SMILES CCCC(C)(S)CCO
- 2-aminoprop-2-enoate [2-ammonioprop-2-enoate]: CHEBI:76565; formula C3H5NO2, charge 0; SMILES C=C([NH3+])C(=O)[O-]
Reaction SMILES (left to right): CCCC(C)(CCO)SC[C@H]([NH3+])C(=O)[O-]>>CCCC(C)(S)CCO.C=C([NH3+])C(=O)[O-]
Status: approved, chemically balanced.
Cross-references: MetaCyc RXN-19545
Comment: RHEA:64764 part of RHEA:64740
Specific form of: an S-substituted L-cysteine = a thiol + 2-aminoprop-2-enoate (RHEA:43024)

Literature: PMID:17191898
